Reaction: D-Galactose (MNXM1364488) + Monogalactosyldiacylglycerol (1-(9Z,12Z,15Z)-octadecatrienoyl,2-(7Z,10Z,13Z)-hexadecatrienoyl, 18:3(9Z,12Z,15Z)/16:3(7Z,10Z,13Z)) (MNXM146297) = Digalactosyldiacylglycerol (1-(9Z,12Z,15Z)-octadecatrienoyl,2-(7Z,10Z,13Z)-hexadecatrienoyl, 18:3(9Z,12Z,15Z)/16:3(7Z,10Z,13Z)) (MNXM146279) + H2O (WATER)
Not balanced or not checked.
Compounds:
- D-Galactose (MNXM1364488; biggM:gal), C6H12O6, charge 0, SMILES OC[C@H]1O[C@H](O)[C@H](O)[C@@H](O)[C@H]1O
- Monogalactosyldiacylglycerol (1-(9Z,12Z,15Z)-octadecatrienoyl,2-(7Z,10Z,13Z)-hexadecatrienoyl, 18:3(9Z,12Z,15Z)/16:3(7Z,10Z,13Z)) (MNXM146297; biggM:mgdg1839Z12Z15Z1637Z10Z13Z)
- Digalactosyldiacylglycerol (1-(9Z,12Z,15Z)-octadecatrienoyl,2-(7Z,10Z,13Z)-hexadecatrienoyl, 18:3(9Z,12Z,15Z)/16:3(7Z,10Z,13Z)) (MNXM146279; biggM:dgdg1839Z12Z15Z1637Z10Z13Z)
- H2O (WATER; mnx:WATER), H2O, charge 0, SMILES [H]O[H]

The same reaction in each source database:
- BiGG: D-Galactose + Monogalactosyldiacylglycerol (1-(9Z,12Z,15Z)-octadecatrienoyl,2-(7Z,10Z,13Z)-hexadecatrienoyl, 18:3(9Z,12Z,15Z)/16:3(7Z,10Z,13Z)) = Digalactosyldiacylglycerol (1-(9Z,12Z,15Z)-octadecatrienoyl,2-(7Z,10Z,13Z)-hexadecatrienoyl, 18:3(9Z,12Z,15Z)/16:3(7Z,10Z,13Z)) + H2O H2O

Names: Digalactosyl-diacylglycerol galactohydrolase (18:3(9Z,12Z,15Z)/16:3(7Z,10Z,13Z))

Source identifiers: BiGG DGDGGH1839Z12Z15Z1637Z10Z13Z
MetaNetX MNXR97294
